Activation, beta-2 adrenergic receptor
Key event 1038, AOP-Wiki

Level of organisation: Molecular
Cell type: eukaryotic cell
Component: process beta-2 adrenergic receptor binding (GO:0031698), object beta-2 adrenergic receptor (PR:000001193), action increased
Downstream events: Increased activity, beta-2 adrenergic receptor; Increased Intracellular cAMP Levels

Part of:
- Beta-2 adrenergic agonist activity leading to mesovarian leiomyomas in the rat and mouse (AOP 164, as molecular initiating event)
- β-adrenergic receptor agonists leading to arrhythmias. (AOP 554, as molecular initiating event)